Pathway figure: Schematic overview of light-regulated translational control pathways in the SCN
Paper: mTOR Signaling, Translational Control, and the Circadian Clock. Ruifeng Cao. Front Genet. 2018;9:367. PMC6139299, F1
Possible Homo sapiens genes, matched automatically to the figure's text: MTOR, EIF4E, VIP
Possible Mus musculus genes, matched automatically to the figure's text: Mtor, Eif4e, Vip, Apk

Caption: Schematic overview of light-regulated translational control pathways in the SCN. Light at night activates mTORC1, which in turn regulates its translational effectors ribosomal protein S6 kinases (S6Ks, including S6K1, and S6K2) and eukaryotic translation initiation factor 4E-binding proteins (4E-BPs). 4E-BP phosphorylation leads to its dissociation from eIF4E and activation of cap-dependent translational initiation. Vip (vasoactive intestinal peptide) mRNA translation is regulated by 4E-BPs. In another pathway, photic ERK/MAPK activation leads to phosphorylation of eIF4E via MNK kinases and promotes mRNA translation of Per1 and Per2 in the SCN. Thus, the MAPK and mTOR pathways converge on eIF4E to regulate mRNA translation in the SCN.
